Organism: Homo sapiens
Source: CORUM
Cell line: HeLa cells
Purification: coimmunoprecipitation
Reference: PMID 24067654

Subunits (4):
- AP2A1 (adaptor related protein complex 2 subunit alpha 1): AP-2 complex subunit alpha-1; 1 copies
- AP2B1 (adaptor related protein complex 2 subunit beta 1): AP-2 complex subunit beta; 1 copies
- AP2M1 (adaptor related protein complex 2 subunit mu 1): AP-2 complex subunit mu; 1 copies
- PICALM (phosphatidylinositol binding clathrin assembly protein): Phosphatidylinositol-binding clathrin assembly protein; 1 copies

Complex: AP2-PICALM adaptor complex
Adaptor complex AP2/PICALM, through interaction with LC3, targets Alzheimer’s APP-CTF for terminal degradation via autophagy. Adaptor protein 2 (AP2) is a well-characterized complex involved in clathrin-mediated endocytosis. It is heterotetrameric and consists of four subunits AP2A1, AP2B1, AP2M1, and AP2S1. The authors assume, that protein AP2S1 is also subunit of this complex.
Synonyms: Adaptor complex AP2/PICALM
Functions: autophagy; AP-type membrane coat adaptor complex; cargo receptor activity; clathrin-dependent endocytosis
Disease: involved in Alzheimer Disease (OMIM:104300)
